Organism: Synechocystis sp. (strain ATCC 27184 / PCC 6803 / Kazusa)

Sub-pathway: glutathione from L-cysteine and L-glutamate
Step 2 of 2: Glutathione synthetase, gene gshB (slr1238), UniProt P73493, EC 6.3.2.3
  gamma-L-glutamyl-L-cysteine + glycine + ATP = glutathione + ADP + phosphate + H(+) [RHEA:13557]
  Cofactors: Mg(2+), Mn(2+)
  Evidence for the pathway: by sequence model

Pathway: glutathione biosynthesis (sulfur metabolism) in Synechocystis sp. (strain ATCC 27184 / PCC 6803 / Kazusa).
